EC 1.13.11.52, indoleamine 2,3-dioxygenase (SABIO-RK enzyme)
Other names: D-tryptophan:oxygen 2,3-oxidoreductase (decyclizing); IDO (ambiguous); tryptophan pyrrolase (ambiguous)
Class: Oxidoreductases > Acting on single donors with incorporation of molecular oxygen > With incorporation of two atoms of oxygen

Reactions measured:
- L-Tryptophan + O2 <-> L-Formylkynurenine
- O2 + 5-Hydroxy-L-tryptophan <-> 5-Hydroxy-N-formylkynurenine
- O2 + Serotonin <-> Formyl-5-hydroxykynurenamine
- O2 + D-Tryptophan <-> N-Formyl-D-kynurenine
- O2 + 5-Hydroxy-D-tryptophan <-> 5-Hydroxy-N-formylkynurenine
- O2 + Tryptamine <-> Formylkynurenamine
- L-Tryptophan + O2 <-> Formylkynurenine
- O2 + L-1-Methyltryptophan <-> N-Formyl-methyl-L-kynurenine
- L-Tryptophan + Fe3+ + Heme + Tryptophan 2,3-dioxygenase <-> Enzyme-ferric Fe(III) heme-Tryptophan complex
- O2 + 5-Methoxy-DL-tryptophan <-> 5-Methoxy-N-formylkynurenine
- O2 + 5-Methyltryptophan <-> 5-Methyl-N-formylkynurenine
- O2 + 6-Methyltryptophan <-> 6-Methyl-N-formylkynurenine
- O2 + 5-Fluorotryptophan <-> 5-Fluoro-N-formylkynurenine
- O2 + 1-Methyl-D-tryptophan <-> N-Formyl-methyl-D-kynurenine
- Fe3+ + Cyanide + Heme + Indoleamine 2,3-dioxygenase <-> Enzyme-ferric Fe(III) heme-Cyanide complex
- L-Tryptophan + Enzyme-ferric Fe(III) heme-Cyanide complex <-> Enzyme-ferric Fe(III) heme-Cyanide-Tryptophan complex
- O2 + Fe2+ + Heme + Indoleamine 2,3-dioxygenase <-> Enzyme-ferrous Fe(II) heme-O2 complex
- L-Tryptophan + Fe3+ + Heme + Indoleamine 2,3-dioxygenase <-> Enzyme-ferric Fe(III) heme-Tryptophan complex
- L-Tryptophan + Fe2+ + Heme + Indoleamine 2,3-dioxygenase <-> Enzyme-ferrous Fe(II) heme-Tryptophan complex
- Cyanide + Enzyme-ferric Fe(III) heme-Tryptophan complex <-> Enzyme-ferric Fe(III) heme-Cyanide-Tryptophan complex
- Carbon monoxide + Enzyme-ferrous Fe(II) heme-Tryptophan complex <-> Enzyme-ferrous Fe(II) heme-CO-Tryptophan complex
- L-Tryptophan + Enzyme-ferrous Fe(II) heme-CO-Tryptophan complex <-> Enzyme-ferrous Fe(II) heme-CO-(Tryptophan)2 complex
- Fe3+ + 5-Hydroxy-L-tryptophan + Heme + Indoleamine 2,3-dioxygenase <-> Enzyme-ferric Fe(III) heme-5-Hydroxy-L-tryptophan complex
- Fe2+ + 5-Hydroxy-L-tryptophan + Heme + Indoleamine 2,3-dioxygenase <-> Enzyme-ferrous Fe(II) heme-5-Hydroxy-L-tryptophan complex